activation of CCAAT/enhancer-binding protein alpha leads to Activation of specific nuclear receptors, PPAR-gamma activation
Key event relationship 1610, AOP-Wiki
Upstream event: activation of CCAAT/enhancer-binding protein alpha
Downstream event: Activation of specific nuclear receptors, PPAR-gamma activation

Part of:
- Epigenetic modification of PPARG leading to adipogenesis (AOP 72)